Curated chemical-gene interactions, Comparative Toxicogenomics Database
Organism: Sus scrofa

The compound results in increased expression of mRNA:
- CYP1A2, CYP1B1 (PMID 19464568)
- CYP1A1 (PMID 12970578)

The compound results in increased activity of protein:
- CYP1A1 (PMID 12970578)

The compound results in increased expression of protein:
- CYP1A1 (PMID 19786062)

Interactions in context:
- epigallocatechin gallate inhibits the reaction [the compound results in increased activity of CYP1A1 protein] (PMID 12970578)
- epigallocatechin gallate inhibits the reaction [the compound results in increased expression of CYP1A1 mRNA] (PMID 12970578)

Compound: beta-Naphthoflavone (MeSH D019324)
